Possible Homo sapiens genes, matched automatically to the figure's text: LDHA, PANX1, PANX2

Caption: Metabolic transporter in the peripheral nervous system. The major transporters are glucose transporters (GLUT) 1 and 3 and monocarboxylate transporters (MCT) 1, 2, and 4. GLUT1 and 3 transport glucose into the cell where it can be metabolized by glycolysis or the pentose phosphate pathway (PPP). MCTs co-transport lactate, pyruvate, or ketone bodies along with a proton (H+) either into or out of cells, based on their concentration gradients. Lactate, pyruvate, and ketone bodies can be substrates for the tricarboxylic acid (TCA) cycle to produce ATP through oxidative metabolism. Additional transporter are connexins (Cx) and pannexins (Panx), specifically Panx1 and 2. Cx have been shown to transport a number of products through gap junctions or hemichannels, primarily limited only by size, including ATP, ions, glutamate, and glutamine. Panx1 and 2 transport ATP and ions through hemichannels into or out of cells
Paper: Metabolic Transporters in the Peripheral Nerve—What, Where, and Why?. Atul Rawat, et al. Neurotherapeutics. 2021 Oct;18(4):2185-2199. PMC8804006, F1
Pathway figure: Metabolic Transporters in the Peripheral Nerve—What, Where, and Why?
